Organism: Neisseria meningitidis serogroup B (strain ATCC BAA-335 / MC58)

Member: Fructose-1,6-bisphosphatase class 1, gene fbp (NMB1060), UniProt Q9JZH1, EC 3.1.3.11
  beta-D-fructose 1,6-bisphosphate + H2O = beta-D-fructose 6-phosphate + phosphate [RHEA:11064]
  Cofactors: Mg(2+)
  Location: Cytoplasm
  Evidence for the pathway: by sequence model
Member: Glucose-6-phosphate isomerase 1, gene pgi1 (NMB1388), UniProt Q9JYX3, EC 5.3.1.9
  alpha-D-glucose 6-phosphate = beta-D-fructose 6-phosphate [RHEA:11816]
  Location: Cytoplasm
  Evidence for the pathway: by sequence model
Member: Glucose-6-phosphate isomerase 2, gene pgi2 (NMB0334), UniProt Q9K153, EC 5.3.1.9
  alpha-D-glucose 6-phosphate = beta-D-fructose 6-phosphate [RHEA:11816]
  Location: Cytoplasm
  Evidence for the pathway: by sequence model
Member: Phosphoenolpyruvate synthase, gene ppsA (NMB0618), UniProt Q9K0I2, EC 2.7.9.2
  pyruvate + ATP + H2O = phosphoenolpyruvate + AMP + phosphate + 2 H(+) [RHEA:11364]
  Cofactors: Mg(2+)
  Function: Catalyzes the phosphorylation of pyruvate to phosphoenolpyruvate.
Member: Triosephosphate isomerase, gene tpiA (NMB1887), UniProt Q9JXT8, EC 5.3.1.1
  D-glyceraldehyde 3-phosphate = dihydroxyacetone phosphate [RHEA:18585]
  Location: Cytoplasm
  Evidence for the pathway: by sequence model

Pathway: gluconeogenesis (carbohydrate biosynthesis) in Neisseria meningitidis serogroup B (strain ATCC BAA-335 / MC58).
